Reaction: L-lysine (MNXM1364268) + L-phenylalanyl-L-leucine (MNXM730738) = Lys-Phe-Leu (MNXM168266) + H2O (WATER)
Not balanced or not checked.
Compounds:
- L-lysine (MNXM1364268; chebi:32551), C6H15N2O2, charge 1, SMILES [NH3+]CCCC[C@H]([NH3+])C(=O)[O-]
- L-phenylalanyl-L-leucine (MNXM730738; chebi:190710), C15H22N2O3, charge 0, SMILES CC(C)C[C@H](NC(=O)[C@@H]([NH3+])CC1=CC=CC=C1)C(=O)[O-]
- Lys-Phe-Leu (MNXM168266; sabiorkM:24640)
- H2O (WATER; mnx:WATER), H2O, charge 0, SMILES [H]O[H]

The same reaction in each source database:
- SABIO-RK: H2O + Lys-Phe-Leu = Lysine + Phe-Leu

Names: membrane alanyl aminopeptidase
EC numbers: 3.4.11.2 (membrane alanyl aminopeptidase)
Source identifiers: SABIO-RK 9797
MetaNetX MNXR134008
